reticulon-3
KEGG ortholog K20723
Symbol: RTN3

## Pathways
  Alzheimer disease (map05010)

## Functional classification
  KEGG Orthology (KO) > Brite Hierarchies > Protein families: genetic information processing > Membrane trafficking
  KEGG Orthology (KO) > Brite Hierarchies > Protein families: genetic information processing > Chromosome and associated proteins
  Membrane trafficking > Endoplasmic reticulum (ER) - Golgi transport > Others > Others
  Membrane trafficking > Autophagy > ER-phagy > ER-phagy recepters
  Chromosome and associated proteins > Eukaryotic type > Centrosome formation proteins > Spindle formation proteins

## Genes in model organisms
  Homo sapiens (human): RTN3
  Mus musculus (house mouse): Rtn3
  Arabidopsis thaliana (thale cress): AT3G19460
  Rattus norvegicus (rat): Rtn3
  Danio rerio (zebrafish): rtn3

## Cross-references
  TC: 8.A.102.1.2 8.A.102.1.6 8.A.102.1.10

## References
  Moreira EF et al. Cloning of a novel member of the reticulon gene family (RTN3): gene structure and chromosomal localization to 11q13. Genomics 58:73-81 (1999) doi:10.1006/geno.1999.5807
